MNXR122297: marmesin synthase

Reaction: demethylsuberosin + a reduced flavin + O2 = an oxidized flavin + (7S)-marmesin + H2O
Not balanced or not checked.
Compounds:
- demethylsuberosin (MNXM104295; chebi:69042), C14H14O3, charge 0, SMILES CC(C)=CCC1=C(O)C=C2OC(=O)C=CC2=C1
- a reduced flavin (MNXM728238; chebi:62787), C12H11N4O2*, charge 0, SMILES [*]N1C2=CC(C)=C(C)C=C2NC2=C1NC(=O)NC2=O
- O2 (MNXM735438; chebi:15379), O2, charge 0, SMILES O=O
- an oxidized flavin (MNXM729100; chebi:60531), C12H8N4O2*, charge -1, SMILES [*]N1C2=CC(C)=C(C)C=C2N=C2C(=O)[N-]C(=O)N=C21
- (7S)-marmesin (MNXM735083; chebi:6695), C14H14O4, charge 0, SMILES CC(C)(O)[C@@H]1CC2=CC3=C(C=C2O1)OC(=O)C=C3
- H2O (WATER; mnx:WATER), H2O, charge 0, SMILES [H]O[H]
EC numbers: 1.14.14.66 (marmesin synthase)

The same reaction in each source database:
- MetaCyc RXN-8383: demethylsuberosin + dioxygen + a reduced [NADPH-hemoprotein reductase] => (+)-marmesin + an oxidized [NADPH-hemoprotein reductase] + H2O
